MNXR154123: 7-Dehydrochenodeoxycholic acid ABC bile acid transporter

Reaction: 7-Dehydrochenodeoxycholic acid [side 1] + H(+) [side 2] + ADP [side 2] + phosphate [side 2] = 7-Dehydrochenodeoxycholic acid [side 2] + ATP [side 2] + H2O [side 2]
Mass and charge balanced. Transport between compartments.
Compounds:
- 7-Dehydrochenodeoxycholic acid (MNXM1092010; biggM:7dhcdchol)
- H(+) (MNXM1; mnx:PROTON), H, charge 1, SMILES [H+]
- ADP (MNXM40333; chebi:456216), C10H12N5O10P2, charge -3, SMILES NC1=NC=NC2=C1N=CN2[C@@H]1O[C@H](COP(=O)([O-])OP(=O)([O-])[O-])[C@@H](O)[C@H]1O
- phosphate (MNXM9; chebi:43474), HO4P, charge -2, SMILES [H]OP(=O)([O-])[O-]
- ATP (MNXM3; chebi:30616), C10H12N5O13P3, charge -4, SMILES NC1=NC=NC2=C1N=CN2[C@@H]1O[C@H](COP(=O)([O-])OP(=O)([O-])OP(=O)([O-])[O-])[C@@H](O)[C@H]1O
- H2O (WATER; mnx:WATER), H2O, charge 0, SMILES [H]O[H]

The same reaction in each source database:
- BiGG 7DHCDCHOLabc (7-Dehydrochenodeoxycholic acid ABC bile acid transporter): ADP C10H12N5O10P2 [cytosol] + H+ [cytosol] + Phosphate [cytosol] + 7-Dehydrochenodeoxycholic acid; 7oxo-3alpha-hydroxy-5beta-cholan-24-oic acid [extracellular] = ATP C10H12N5O13P3 [cytosol] + H2O H2O [cytosol] + 7-Dehydrochenodeoxycholic acid; 7oxo-3alpha-hydroxy-5beta-cholan-24-oic acid [cytosol]
